Alanine and Aspartate Metabolism in Escherichia coli 536
Subsystem of iECP_1309, a genome-scale metabolic model of Escherichia coli 536. It holds 10 reactions and 13 genes.

reaction | equation | compartment | EC | gene rule | PMID
Alanine racemase | L-Alanine <=> D-Alanine | cytosol | 5.1.1.1 | ECP_1233 or ECP_4270 | -
D-Amino acid dehydrogenase | D-Alanine + FAD + H2O => FADH2 + Ammonium + Pyruvate | cytosol | 1.4.99.1 | ECP_1232 | -
L-alanine transaminase | 2-Oxoglutarate + L-Alanine <=> L-Glutamate + Pyruvate | cytosol | 2.6.1.2 | ECP_2329 or ECP_2405 | -
Aspartate transaminase | 2-Oxoglutarate + L-Aspartate <=> L-Glutamate + Oxaloacetate | cytosol | 2.6.1.1 | ECP_0939 | -
L-asparaginase | L-Asparagine + H2O => L-Aspartate + Ammonium | periplasm | 3.5.1.38, 3.5.5.4, 3.5.1.1 | ECP_2951 | -
Valine-pyruvate aminotransferase | 3-Methyl-2-oxobutanoate + L-Alanine => Pyruvate + L-Valine | cytosol | 2.6.1.66 | ECP_3676 | -
L-aspartase | L-Aspartate => Fumarate + Ammonium | cytosol | 4.3.1.1 | ECP_4383 | -
L-asparaginase | L-Asparagine + H2O => L-Aspartate + Ammonium | cytosol | 3.5.1.38, 3.5.5.4, 3.5.1.1 | ECP_1715 or ECP_0841 | -
Asparagine synthase (glutamine-hydrolysing) | L-Aspartate + ATP + L-Glutamine + H2O => AMP + L-Asparagine + L-Glutamate + H+ + Diphosphate | cytosol | 6.3.5.4 | ECP_0686 | -
Asparagine synthetase | L-Aspartate + ATP + Ammonium => AMP + L-Asparagine + H+ + Diphosphate | cytosol | 6.3.1.1, 6.3.5.4 | ECP_3943 | -